Causal activity model. Organism: Danio rerio.

1. activity of rsad2 [mutant phenotype: PMID 36309322]
   is causally upstream of or within defense response to virus [mutant phenotype: PMID 36309322]

Gene products: rsad2

Model: defense response to virus enabled by rsad2 Drer